Regulation of Complement cascade (part 1 of 2)

Organism: Homo sapiens
Source: Reactome R-HSA-977606; GO: regulation of complement activation (GO:0030449)

Two inherent features of complement activation make its regulation very important:
1. There is an inherent positive feedback loop because the product of C3 activation forms part of an enzyme that causes more C3 activation.
2. There is continuous low-level activation of the alternative pathway (see Spontaneous hydrolysis of C3 thioester).
Complement cascade activation is regulated by a family of related proteins termed the regulators of complement activation (RCA). These are expressed on healthy host cells. Most pathogens do not express RCA proteins on their surface, but many have found ways to evade the complement system by stably binding the RCA that circulates in human plasma (Lambris et al. 2008); trapping RCA is by far the most widely employed strategy for avoiding the complement response. RCA recruitment is common in bacteria such as E. coli and streptococci (Kraiczy & Wurzner 2006) and has also been described for viruses, fungi and parasites. RCA deposition and the complement system also have an important role in tissue homeostasis, clearing dead cells and debris, and preventing damage from oxidative stress (Weismann et al. 2011).
RCA proteins control complement activation in two different ways; by promoting the irreversible dissociation (decay acceleration) of complement convertases and by acting as cofactors for Complement factor I (CFI)-mediated cleavage of C3b and C4b.
Decay accelerating factor (DAF, CD55), Complement factor H (FH), Membrane Cofactor Protein (MCP) and Complement receptor 1 (CR1) are composed of arrays of tandem globular domains termed CCPs (complement control protein repeats) or SCRs (short consensus repeats). CR1, MCP and FH are cofactors for the CFI-mediated cleavage of C3b, generating iC3b. CR1 and MCP are also cofactors for C4b cleavage.
C4BP is an additional cofactor for the CFI-mediated cleavage of C4b.
References, PMID: 19730437, 16011850, 21979047, 18197169, 15476920, 20720586

Part of: Complement cascade

Steps, following the curated links (steps without a link are placed after those that make their inputs), 44 in all:

(1) C3 convertases spontaneously dissociate
Inputs: C3 convertases [extracellular region]
Outputs: Properdin oligomer [extracellular region] + Cell surface:C4b [plasma membrane] + C2(244-752) [extracellular region] + iC3 [extracellular region] + 3 CFB(260-764) [extracellular region] + Cell surface:C4b:C2a [plasma membrane] + 3 C3b [extracellular region]
C3b:Bb is naturally labile with a half-life of ~90 s. unless bound to properdin on the cell surface (Medicus et al. 1976). C4bC2a is also unstable, lasting at best a few minutes (Kerr et al. 1980). Decay is associated with the release of the Bb or C2a fragments respectively into the fluid phase. The liberated C3b/C4b is able to re-bind Bb/C2a if Factor B/C2 are present.
Where:
  C3 convertases = any of iC3Bb, Cell surface:C3b:Bb, Cell surface:C3b:Bb:Properdin, Cell surface:C4b:C2a, C4b:C2a:C3b
  iC3Bb = complex of iC3, CFB(260-764)
  iC3 = complex of C3(23-667), dNQ-C3(672-1663)
  dNQ-C3(672-1663): with deamidated L-glutamine at 1013
  Cell surface:C3b:Bb = complex of CFB(260-764), Cell surface, C3b
  C3b = complex of C3(749-1663), C3(23-667)
  Cell surface:C3b:Bb:Properdin = complex of Properdin oligomer, CFB(260-764), Cell surface, C3b
  Cell surface:C4b:C2a = complex of Cell surface:C4b, C2(244-752)
  Cell surface:C4b = complex of C4b, Cell surface
  C4b = any of deamidated-Q1013-C4A-derived C4b, deamidated, estrer-crosslinked-Q1013-C4B-derived C4b
  deamidated-Q1013-C4A-derived C4b = complex of C4A beta, C4A gamma, dNQ-C4A(757-1446)
  dNQ-C4A(757-1446): with deamidated L-glutamine at 1013
  deamidated, estrer-crosslinked-Q1013-C4B-derived C4b = complex of C4B(1454-1744), C4B beta, dNQ, ester crosslinked-C4B(757-1446)
  dNQ, ester crosslinked-C4B(757-1446): with deamidated L-glutamine at 1013, ester crosslinked residues at 1013
  C4b:C2a:C3b = complex of Cell surface:C4b:C2a, Cell surface:C3b
  Cell surface:C3b = complex of Cell surface, C3b
References, PMID: 978134, 6906228
Follows, from another pathway: Formation of Classical C3 convertase (C4b:C2a complex) (in Initial triggering of complement); Properdin stabilizes C3b:Bb bound to cell surfaces (in Alternative complement activation); Formation of alternative pathway C5 convertase (in Alternative complement activation); Formation of classic pathway C5 convertase (in Activation of C3 and C5)

(2) Factor H binds to C3b
Inputs: CFH + C3b
Outputs: CFH:C3b
Takes place in: extracellular region
Factor H (CFH) regulates the alternative pathway C3 convertase C3bBb and its C3b component both in plasma and at host cell surfaces. FH binds to plasma C3b, making it unavailable, and acts as a cofactor for the factor I-mediated proteolytic inactivation of C3b to iC3b.
Where:
  CFH:C3b = complex of CFH, C3b
References, PMID: 301546, 1067618
Follows, from another pathway: Cleavage of C3 by C3 convertases (in Activation of C3 and C5)
Next: step 5

(3) CD46 binds C4b
Inputs: Cell surface:C4b + CD46
Outputs: CD46:Cell surface:C4b
Takes place in: plasma membrane
Membrane cofactor protein (MCP; CD46) is a widely distributed cell surface glycoprotein that can bind C3b and C4b, which are cofactors for Complement factor I.
Where:
  CD46:Cell surface:C4b = complex of Cell surface:C4b, CD46
References, PMID: 2481448, 12055245, 1910685

(4) Complement factor I complex formation
Inputs: CFI(19-335) + CFI(340-583)
Outputs: CFI
Takes place in: extracellular region
Complement factor I (CFI) is a complex of one heavy and one light chain, both cleaved from the same precursor peptide. It inactivates complement subcomponents C3b, iC3b and C4b by proteolytic cleavage of the alpha chains of C4b and C3b in the presence of cofactors such as Factor H, C4b binding protein, Complement receptor 1 (CR1) or MCP (CD46).
Where:
  CFI = complex of CFI(19-335), CFI(340-583)
References, PMID: 2956252, 301546
Next: step 5, step 9

(5) Complement factor I binds to extracellular Factor H:C3b
Inputs: CFI + CFH:C3b
Outputs: CFI:CFH:C3b
Takes place in: extracellular region
Complement factor I (CFI) binds the factor H:C3b (CFH:C3b) complex.
Where:
  CFI:CFH:C3b = complex of CFI, CFH:C3b
References, PMID: 6219696
Next: step 6

(6) Factor I inactivates plasma Factor H-bound C3b
Inputs: CFI:CFH:C3b
Outputs: CFI + iC3b + C3(1304-1320) + CFH
Takes place in: extracellular region
Catalyst: CFI:CFH:C3b, serine-type endopeptidase activity (active unit: CFI) (EC 3.4.21.-)
Complement factor I (CFI) cleaves the alpha chain of C3b at two positions, generating inactivated C3b (iC3b) and a small fragment C3f, which is released. The majority of the alpha chain is retained as two fragments which are tethered by disulphide bonds. iC3b is proteolytically inactive.
Where:
  iC3b = complex of C3(1321-1663), C3(749-1303), C3(23-667)
References, PMID: 6219696

(7) Factor H binds host cell surface markers
Inputs: CFH [extracellular region] + Host cell surface [plasma membrane]
Outputs: CFH:Host cell surface [plasma membrane]
Factor H (CFH) preferentially binds to host cells and surfaces that have negatively charged cell surface polyanions such as heparin and sialic acid commonly found on host cells (Kazatchkine et al. 1979, Meri & Pangburn 1990). This mediates protection of plasma-exposed host structures.
Where:
  Host cell surface = complex of Heparins, Cell surface, Sialic acid
  Sialic acid = 9-O-acetylneuraminic acid
  CFH:Host cell surface = complex of CFH, Host cell surface
References, PMID: 16192651, 762425
Next: step 8

(8) Factor H binds to membrane-associated C3b
Inputs: CFH, CFHR3 [extracellular region] + Cell surface:C3b [plasma membrane]
Outputs: Cell surface:FH,FHR3:C3b [plasma membrane]
Activators (+): CFH:Host cell surface [plasma membrane]
Factor H (CFH) regulates the alternative pathway C3 convertase C3bBb and its C3b component both in plasma and at host cell surfaces. CFH binds to membrane-associated C3b, competing with Factor B and thereby preventing formation of the active C3 convertase C3bBb. In addition, it acts as a cofactor for the Factor I-mediated proteolytic inactivation of C3b to iC3b.
Where:
  CFH, CFHR3 = any of CFH, CFHR3
  Cell surface:FH,FHR3:C3b = complex of CFH, CFHR3, Cell surface:C3b
References, PMID: 1067618
Follows, from another pathway: C3b binds to cell surface (in Alternative complement activation)
Next: step 9

(9) Complement factor I binds to membrane-associated Factor H:C3b
Inputs: CFI [extracellular region] + Cell surface:FH,FHR3:C3b [plasma membrane]
Outputs: CFI:CFH,FHR3:C3b [plasma membrane]
Complement factor I (CFI) binds to the membrane-associated Factor H:C3b complex.
Where:
  CFI:CFH,FHR3:C3b = complex of CFI, Cell surface:FH,FHR3:C3b
References, PMID: 3848661
Next: step 10

(10) Factor I inactivates Factor H-boundC3b
Inputs: CFI:CFH,FHR3:C3b [plasma membrane]
Outputs: C3(1304-1320) [extracellular region] + CFI:CFH,FHR3:iC3b [plasma membrane]
Catalyst: CFI:CFH,FHR3:C3b [plasma membrane], serine-type endopeptidase activity (active unit: CFI) (EC 3.4.21.-)
Following the displacement of Bb from C3bBb, Factor I (CFI) cleaves Factor H-bound C3b producing iC3b, which remains bound to the membrane. The majority of the C3b alpha chain is retained as two fragments which are tethered to the beta chain by disulphide bonds. iC3b is proteolytically inactive and cannot contribute to the complement cascade process, though it still contributes to opsonization.
Where:
  CFI:CFH,FHR3:iC3b = complex of CFI, Cell surface:FH,FHR3:C3b
References, PMID: 6219696, 3848661

(11) Factor H binds to C3bBb
Inputs: Cell surface:C3b:Bb [plasma membrane] + CFH, CFHR3 [extracellular region]
Outputs: Cell surface:CFH, CFHR3:C3bBb [plasma membrane]
Activators (+): CFH:Host cell surface [plasma membrane]
Factor H (CFH) binds to C3bBb, leading to displacement of Bb. Complement factor H-related protein 3 (FHR3) has also been reported to bind C3Bb leading to inhibition of C3Bb C3 convertase activity (Fritsche et al. 2010). CFH also acts as a cofactor for the factor I-mediated proteolytic inactivation of C3b to iC3b.
Where:
  Cell surface:CFH, CFHR3:C3bBb = complex of Cell surface:C3b:Bb, CFH, CFHR3
References, PMID: 301546, 20843825, 1067618
Follows, from another pathway: Factor D cleaves C3(H2O)-bound Factor B (in Alternative complement activation); Factor D cleaves C3b-bound Factor B (in Alternative complement activation)
Next: step 12

(12) Factor H displaces Bb
Inputs: Cell surface:CFH, CFHR3:C3bBb [plasma membrane]
Outputs: CFB(260-764) [extracellular region] + Cell surface:FH,FHR3:C3b [plasma membrane]
Factor H (CFH) greatly accelerates the displacement (decay) of Complement factor Bb from C3b.
References, PMID: 1067618

(13) C4b-binding protein binds C4b
Inputs: C4b-binding protein [plasma membrane] + 7 C4b [extracellular region]
Outputs: C4-binding protein:C4b [plasma membrane]
The most abundant form of C4b-binding protein (C4BP) consists of seven alpha-chains (70kDa) and one beta-chain (45kDa) all linked by disulphide bonds to form a native protein with a molecular weight of 570kDa (Hilarp et al. 1989). Each alpha chain can bind C4b; it is not known whether full occupancy is necessary for subsequent events. The beta chain binds and inactivates Protein S, a component of the coagulation system. C4BP down-regulates complement activity in several ways: It binds to C4b thus inhibiting the formation of the classical pathway C3 convertase C4bC2a; it acts as a decay accelerating factor for existing convertases, probably by promoting dissociation of C2a; it is a cofactor in Factor I mediated C4b proteolysis.
Where:
  C4b-binding protein = complex of C4BPB, 7 C4BPA
  C4-binding protein:C4b = complex of C4b-binding protein, 7 C4b
References, PMID: 2532155, 6222381, 670886, 6334079
Next: step 14

(14) Complement factor I binds C4BP
Inputs: CFI [extracellular region] + C4-binding protein:C4b [plasma membrane]
Outputs: C4b-binding protein:Factor I [plasma membrane]
C4b-binding protein is a cofactor for Complement Factor I (CFI), allowing it to bind and thereby mediating C4b proteolysis.
Where:
  C4b-binding protein:Factor I = complex of CFI, C4-binding protein:C4b
References, PMID: 702059, 293746
Next: step 15

(15) Complement factor I inactivates C4BP-bound C4b
Inputs: C4b-binding protein:Factor I [plasma membrane]
Outputs: CFI [extracellular region] + 7 C4c [extracellular region] + 7 C4d [plasma membrane] + C4b-binding protein [plasma membrane]
C4b-binding protein is a cofactor in Factor I mediated C4b proteolysis. C4b is cleaved, releasing C4c, leaving C4d bound to the cell surface.
Where:
  C4c = any of C4A-derived C4c, C4B-derived C4c
  C4A-derived C4c = complex of C4A(680-956), C4A beta, C4A(1337-1446), C4A gamma
  C4B-derived C4c = complex of C4B(1454-1744), C4B(680-956), C4B(1337-1446), C4B beta
  C4d = any of C4B(957-1336), C4A(957-1336)
References, PMID: 1386357

(16) C4b binding protein binds C4bC2a
Inputs: 7 Cell surface:C4b:C2a + C4b-binding protein
Outputs: C4 binding protein:C4bC2a
Takes place in: plasma membrane
C4 binding protein accelerates the decay of C4bC2a in a dose-dependent fashion, without causing degradation of C4b, and is presumed to bind to the convertase to mediate this effect.
Where:
  C4 binding protein:C4bC2a = complex of 7 Cell surface:C4b:C2a, C4b-binding protein
References, PMID: 293746
Next: step 17

(17) C4b binding protein displaces C2a
Inputs: C4 binding protein:C4bC2a [plasma membrane]
Outputs: 7 C2(244-752) [extracellular region] + C4-binding protein:C4b [plasma membrane]
C4 binding protein accelerates the decay of C4bC2a in a dose-dependent fashion. The mechanism of this is poorly understood, but is distinct from Factor I mediated degradation of C4b and believed to represent the displacement of C2a from specific binding sites on C4b (Gigli et al. 1979).
References, PMID: 293746

(18) C4b binding protein binds Protein S
Inputs: 11xCbxE-PROS1 [extracellular region] + C4b-binding protein [plasma membrane]
Outputs: C4 binding protein:protein S [plasma membrane]
The beta subunit of C4b binding protein binds and inactivates Protein S, a vitamin K dependent anticoagulation factor. This may represent part of a mechanism for fine-tuning the process of phagocytosis (Kask et al. 2004).
Where:
  11xCbxE-PROS1: with L-gamma-carboxyglutamic acid at 77, L-gamma-carboxyglutamic acid at 73, L-gamma-carboxyglutamic acid at 70, L-gamma-carboxyglutamic acid at 67, L-gamma-carboxyglutamic acid at 66, L-gamma-carboxyglutamic acid at 61, L-gamma-carboxyglutamic acid at 60, L-gamma-carboxyglutamic acid at 57, L-gamma-carboxyglutamic acid at 55, L-gamma-carboxyglutamic acid at 48, L-gamma-carboxyglutamic acid at 47
  C4 binding protein:protein S = complex of 11xCbxE-PROS1, C4b-binding protein
References, PMID: 6454142, 15096498

(19) CR1 binds C3bBb/C4bC2a
Inputs: C4bC2a, C3bBb + 2 CR1
Outputs: CR1:C3bBb, C4bC2a complexes
Takes place in: plasma membrane
Complement Receptor 1 (CR1) is a widely distributed cell surface protein that is a decay accelerating factor for the conventional (C4bC2a) and alternative (C3bBb) C3 convertases (Coico & Sunshine 2009).
Where:
  C4bC2a, C3bBb = any of Cell surface:C3b:Bb, Cell surface:C4b:C2a
  CR1:C3bBb, C4bC2a complexes = any of CR1:C3bBb, CR1:C4bC2a
  CR1:C3bBb = complex of Cell surface:C3b:Bb, CR1
  CR1:C4bC2a = complex of CR1, Cell surface:C4b:C2a
References, PMID: 293688
Follows, from another pathway: Formation of Classical C3 convertase (C4b:C2a complex) (in Initial triggering of complement); Factor D cleaves C3(H2O)-bound Factor B (in Alternative complement activation); Factor D cleaves C3b-bound Factor B (in Alternative complement activation)
Next: step 20

(20) Displacement of C2a/Bb by CR1
Inputs: CR1:C3bBb, C4bC2a complexes [plasma membrane]
Outputs: CR1:C4b [plasma membrane] + C2(244-752) [extracellular region] + CFB(260-764) [extracellular region] + CR1:C3b [plasma membrane]
Complement Receptor 1 (CR1) displaces the activated enzyme components Bb and C2a from the conventional and alternative C3 convertases C4bC2a and C3bBb, respectivley.
Where:
  CR1:C4b = complex of Cell surface:C4b, CR1
  CR1:C3b = complex of CR1, C3b
References, PMID: 11694537, 293688, 10531307
Next: step 22

(21) CD46 binds C3b
Inputs: CD46 + Cell surface:C3b
Outputs: CD46:Cell surface:C3b
Takes place in: plasma membrane
Membrane cofactor protein (MCP; CD46) is a widely distributed C3b/C4b-binding cell surface glycoprotein which is a cofactor for Complement factor I.
Where:
  CD46:Cell surface:C3b = complex of CD46, Cell surface:C3b
References, PMID: 2481448, 12055245, 1910685
Next: step 22

(22) Complement factor I binds to MCP, CR1:C4b, C3b
Inputs: CFI [extracellular region] + CD46, CR1:C4b:C3b complexes [plasma membrane]
Outputs: CFI:CD46, CR1:C4b, C3b complexes [plasma membrane]
Membrane cofactor protein (MCP, CD46) and Complement Receptor 1 (CR1) act as cofactors for the protease activity of complement factor I (CFI) which binds MCP or CR1 complexes with C3b or C4b, inactivating C3b/C4b.
Where:
  CD46, CR1:C4b:C3b complexes = any of CD46:Cell surface:C3b, CD46:Cell surface:C4b, CR1:C3b, CR1:C4b
  CFI:CD46, CR1:C4b, C3b complexes = complex of CFI, CD46, CR1:C4b:C3b complexes
References, PMID: 1386357, 6214588
Next: step 23

(23) Factor I inactivates MCP/CR1-bound C4b/C3b
Inputs: CFI:CD46, CR1:C4b, C3b complexes [plasma membrane]
Outputs: CFI [extracellular region] + 2 CD46, CR1 [plasma membrane] + 2 C4d, iC3b [plasma membrane] + 2 C4c, C3f [extracellular region]
Catalyst: CFI:CD46, CR1:C4b, C3b complexes [plasma membrane], serine-type endopeptidase activity (EC 3.4.21.-)
Factor I (CFI) cleaves the truncated alpha (a') chain of C4b between Arg-1336 and Asn-1337 and then again between Arg-956 and Thr-957, producing a 16 kDa fragment known as alpha4, derived from the C terminus of the a' chain, followed by a 27 kDa alpha3 fragment. The remaining alpha 2 (C4d) fragment stays covalently bound to the cell membrane while the complex of disulfide-linked alpha3, alpha4, beta chain and gamma chain are released (C4c) into the fluid phase (Fujita et al. 1978).
Where:
  CD46, CR1 = any of CD46, CR1
  C4d, iC3b = any of iC3b, C4d
  C4c, C3f = any of C3(1304-1320), C4c
References, PMID: 3295051, 702059, 1386357, 7391570, 6214588
Next: step 24

(24) Factor I cleaves iC3b
Inputs: CR1:iC3b [plasma membrane]
Outputs: C3c [extracellular region] + CR1 [plasma membrane] + C3(955-1303) [plasma membrane]
Catalyst: CFI [extracellular region], serine-type endopeptidase activity (EC 3.4.21.-)
Factor I (CFI) cleaves iC3b into two molecules, C3c, which is released into solution, and C3dg, which remains attached to the membrane. This cleavage requires Complement receptor type 1 (CR1), which serves a cofactor for CFI (Medof et al. 1982).
iC3b and C3dg can bind CR2 (CD21) to enhance B-cell immunity (Tuveson et al.1991, Sarrias et al. 2001).
Where:
  CR1:iC3b = complex of iC3b, CR1
  C3c = complex of C3(749-954), C3(1321-1663), C3(23-667)
References, PMID: 7175439, 2971659, 6607952, 11466369, 21788512, 1708808

(25) C1-Inh binds Antigen: antibody: C1 complex activated C1r, C1s
Inputs: Antigen:IgG:C1 with activated C1R, C1S [plasma membrane] + 4 SERPING1 [extracellular region]
Outputs: Antigen:IgG:C1Q:2xActivated C1R:2xActivated C1S [plasma membrane]
The plasma protease C1 inhibitor (C1Inh, SERPING1) can bind the activated C1r and C1s proteases in the activated C1 complex, rendering them proteolytically inactive (Sim et al. 1979a) and leading to the disassembly of the C1 complex, releasing inactive C1r:C1Inh and C1s:C1Inh complexes (Arlaud et al. 1979, Sim et al. 1979b, Ziccardi & Cooper 1979). C1Inh also inhibits and controls certain non-antibody-induced as well as spontaneous C1 activation. Thus C1Inh plays an important role in regulating nonspecific complement activation (Ziccardi et al. 1983). C1Inh is also a major physiological inhibitor of kallikrein (Ratnoff et al. 1969), coagulation factors XIa and XIIa (Forbes et al. 1970), and the enzymatically active fragments derived from factor XIIa (factor XIIf) (Schreiber et al. 1973).
Where:
  Antigen:IgG:C1 with activated C1R, C1S = complex of C1 with activated C1R, C1S, Antigen:IgG
  C1 with activated C1R, C1S = complex of C1Q, 2x Activated C1R:2x Activated C1S
  C1Q = complex of 6 C1Q subunit (C1QA:C1QB:C1QC heterotrimer)
  C1Q subunit (C1QA:C1QB:C1QC heterotrimer) = complex of C1QA, C1QC, C1QB
  2x Activated C1R:2x Activated C1S = complex of 2 Activated C1S, 2 Activated C1R
  Activated C1S = complex of C1S(16-426), C1S(427-688)
  Activated C1R = complex of C1R(18-463), C1R(464-705)
  Antigen:IgG = complex of IgG, Antigen
  IgG = complex of 2 Ig Antibody Light Chain, 2 IgG Heavy Chain
  Ig Antibody Light Chain = any of Ig Kappa, Ig Lambda
  Ig Kappa = complex of Ig Kappa Light Chain V Region, IGKC
  Ig Kappa Light Chain V Region = any of IGKV4-1, IGKV1-5, IGLV(23-?), IGKV A18 (IGKV2-29), Ig kappa chain V region EV15 (IGKV5-2), Ig kappa chain V-I region AG (IGKV1D-33), Ig kappa chain V-I region AU (IGKV1D-33), Ig kappa chain V-I region BAN (IGKV1-16), Ig kappa chain V-I region DEE (IGKV1D-39), Ig kappa chain V-I region Daudi (IGKV1D-39), Ig kappa chain V-I region Gal (IGKV1-17), Ig kappa chain V-I region HK101 (IGKV1D-16), Ig kappa chain V-I region Wes (IGKV1D-12), Ig kappa chain V-II region Cum (IGKV2D-40), Ig kappa chain V-II region FR (IGKV2D-28), Ig kappa chain V-II region RPMI 6410 (IGKV2-30), Ig kappa chain V-III region B6 (IGKV3-20), Ig kappa chain V-III region POM (IGKV3-15), Ig kappa chain V-III region VG (IGKV3-11), IGHV1-2, IGKV1-12, IGKV2-28 (IGKV2D-28), IGKV2D-30, IGKV3D-20
  Ig Lambda = complex of Ig Lambda C region, Ig Lambda Light Chain V Region
  Ig Lambda C region = any of IGLC1, IGLC2, IGLC3, IGLC6, IGLC7
  Ig Lambda Light Chain V Region = any of IGLV8-61(1-?), IGLV4-3, IGLV1-36(1-?), IGLV2-18(1-?), IGLV2-33(1-?), IGLV3-16(1-?), IGLV5-37(1-?), IGLV1-40(1-?), IGLV1-44(1-?), IGLV3-22(1-?), IGLV7-43(1-?), IGLV5-45(1-?), IGLV4-60(1-?), IGLV10-54(1-?), IGLV2-11(1-?), IGLV2-23(1-?), IGLV3-25(1-?), IGLV3-27(1-?), IGLV3-12(1-?), IGLV7-46(1-?), IGLV11-55(1-?), IGLV4-69(1-?), Ig lambda chain V region 4A (IGLV7-43), Ig lambda chain V-I region HA (IGLV1-47), Ig lambda chain V-I region NEW (IGLV1-51), Ig lambda chain V-I region NEWM (IGLV1-40), Ig lambda chain V-I region VOR (IGLV1-44), Ig lambda chain V-II region BOH (IGLV2-11), Ig lambda chain V-II region MGC (IGLV2-8), Ig lambda chain V-II region NEI (IGLV2-23), Ig lambda chain V-II region TOG (IGLV2-14), Ig lambda chain V-III region LOI (IGLV3-21), Ig lambda chain V-III region SH (IGLV3-19), Ig lambda chain V-IV region Bau (IGLV3-1), Ig lambda chain V-IV region Hil (IGLV3-25), Ig lambda chain V-IV region Kern (IGLV3-27), Ig lambda chain V-VI region AR (IGLV6-57)
  IgG Heavy Chain = complex of Ig Heavy Chain V Region, IgG C region
  Ig Heavy Chain V Region = any of IgH heavy chain V-III region VH26 precursor (IGHV3-23), IGHV7-81(1-?), IGHV(1-?), Ig heavy chain V-I region EU (IGHV1-69), Ig heavy chain V-I region HG3 (IGHV1-46), Ig heavy chain V-II region MCE (IGHV2-5), Ig heavy chain V-II region NEWM (IGHV4-59), Ig heavy chain V-II region OU (IGHV2-70), Ig heavy chain V-II region WAH (IGHV4-39), Ig heavy chain V-III region BRO (IGHV3-13), Ig heavy chain V-III region BUT (IGHV3-53), Ig heavy chain V-III region CAM (IGHV3-30), Ig heavy chain V-III region DOB (IGHV3-9), Ig heavy chain V-III region JON (IGHV3-7), Ig heavy chain V-III region KOL (IGHV3-33), Ig heavy chain V-III region TRO (IGHV3-11), Ig heavy chain V-III region WEA (IGHV3-48), Ig heavy chain V-II region ARH-77 (IGHV4-34), IGHV1-2
  IgG C region = any of IGHG1, IGHG2, IGHG3, IGHG4
  Antigen:IgG:C1Q:2xActivated C1R:2xActivated C1S = complex of Antigen:IgG:C1 with activated C1R, C1S, 4 SERPING1
References, PMID: 11532278, 6314572, 5477337, 760802, 4703226, 4178758, 475762, 761607, 110880
Follows, from another pathway: Activation of C1s (in Classical antibody-mediated complement activation)
Next: step 26

(26) C1-Inh binds and inactivates C1r, C1s
Inputs: Antigen:IgG:C1Q:2xActivated C1R:2xActivated C1S [plasma membrane]
Outputs: Antigen:IgG:C1Q:2xActivated C1R:SERPING1:2xActivated C1S:SERPING1 [extracellular region]
The plasma protease C1 inhibitor (C1Inh, SERPING1) forms proteolytically inactive stoichiometric covalent complexes with the C1r and C1s proteases (Sim et al. 1979a). This effectively disassembles the C1 complex, releasing inactive C1r:C1Inh and C1s:C1Inh complexes (Arlaud et al. 1979, Sim et al. 1979b, Ziccardi & Cooper 1979). C1Inh also inhibits and controls certain non-antibody-induced as well as spontaneous C1 activation. Thus C1Inh plays an important role in regulating nonspecific complement activation (Ziccardi et al. 1983). C1Inh is also a major physiological inhibitor of kallikrein (Ratnoff et al. 1969), coagulation factors XIa and XIIa (Forbes et al. 1970), and the enzymatically active fragments derived from factor XIIa (factor XIIf) (Schreiber et al. 1973).
Where:
  Antigen:IgG:C1Q:2xActivated C1R:SERPING1:2xActivated C1S:SERPING1 = complex of 2x Activated C1R:SERPING1:2x Activated C1S:SERPING1, C1Q, Antigen:IgG
  2x Activated C1R:SERPING1:2x Activated C1S:SERPING1 = complex of 2 Activated C1R:SERPING1, 2 Activated C1S:SERPING1
  Activated C1R:SERPING1 = complex of Activated C1R, SERPING1
  Activated C1S:SERPING1 = complex of Activated C1S, SERPING1
References, PMID: 11532278, 6314572, 5477337, 760802, 4703226, 4178758, 475762, 761607, 110880
Next: step 27

(27) Antigen:IgG:C1Q:2xActivated C1R:SERPING1:2xActivated C1S:SERPING1 dissociates
Inputs: Antigen:IgG:C1Q:2xActivated C1R:SERPING1:2xActivated C1S:SERPING1 [extracellular region]
Outputs: 2 Activated C1R:SERPING1 [extracellular region] + C1Q [extracellular region] + 2 Activated C1S:SERPING1 [extracellular region] + Antigen:IgG [plasma membrane]
Binding of the plasma protease C1 inhibitor (C1Inh, SERPING1) to the C1s and C1r subunits of the C1 complex leads to C1 disassembly, releasing inactive C1r:C1Inh and C1s:C1Inh complexes (Arlaud et al. 1979, Sim et al. 1979, Ziccardi & Cooper 1979). Thus C1Inh plays an important role in regulating nonspecific complement activation (Ziccardi et al. 1983).
References, PMID: 6314572, 760802, 475762, 110880

(28) CD55 (DAF) binds C3bBb, C4bC2a
Inputs: C4bC2a, C3bBb + 2 CD55
Outputs: CD55:C3 convertase complexes
Takes place in: plasma membrane
Decay-accelerating-factor (DAF, CD55) is a membrane- bound complement regulatory protein that inhibits autologous complement cascade activation. It is expressed on all cells that are in close contact with serum complement proteins, but also on cells outside the vascular space and on tumour cells. DAF binds to C3bBb and C4bC2a on cell surfaces, accelerating their dissociation and thereby inhibiting the amplification of complement. DAF can bind C3b and Bb, and must bind both for efficient decay acceleration. Although it can bind the inactive proenzymes C3b and C4b, the regulatory function of DAF is believed to be inhibition of activated C3 convertase enzymes (Harris et al. 2007).
Where:
  CD55:C3 convertase complexes = any of CD55:C3bBb, CD55:C4bC2a
  CD55:C3bBb = complex of CD55, Cell surface:C3b:Bb
  CD55:C4bC2a = complex of CD55, Cell surface:C4b:C2a
References, PMID: 2420889, 11694537, 17182573
Follows, from another pathway: Formation of Classical C3 convertase (C4b:C2a complex) (in Initial triggering of complement); Factor D cleaves C3(H2O)-bound Factor B (in Alternative complement activation); Factor D cleaves C3b-bound Factor B (in Alternative complement activation)
Next: step 29

(29) CD55 (DAF) promotes C3bBb/C4bC2a dissociation
Inputs: CD55:C3 convertase complexes [plasma membrane]
Outputs: C2(244-752) [extracellular region] + CFB(260-764) [extracellular region] + CD55:C3b [plasma membrane] + CD55:C4b [plasma membrane]
Decay accelerating factor (DAF, CD55) is a widely distributed membrane protein. It accelerates the dissociation of C3bBb and C4C2a, thereby inhibiting the amplification of complement. DAF can bind C3b and Bb but must bind both for efficient decay acceleration. The regulatory function of DAF is believed to be inhibition of activated C3 convertase enzymes rather than binding of inactive proenzymes (Harris et al. 2007).
Where:
  CD55:C3b = complex of CD55, C3b
  CD55:C4b = complex of CD55, Cell surface:C4b
References, PMID: 8786315, 6238120, 17182573

(30) Vitronectin (VTN) binds to C5b:C6:C7
Inputs: VTN + C5b:C6:C7
Outputs: VTN:C5b:C6:C7
Takes place in: extracellular region
Vitronectin interacts with C5b:C6:C7 complex preventing it from the binding with the cell membrane
Where:
  C5b:C6:C7 = complex of C5b, C6, C7
  C5b = complex of C5(752-1676), C5(19-673)
  VTN:C5b:C6:C7 = complex of VTN, C5b:C6:C7
References, PMID: 2466593, 7542572, 2465906
Follows, from another pathway: C7 binds C5b:C6 (in Terminal pathway of complement)

(31) Formation of soluble VTN:C5b-C9
Inputs: C8 + VTN:C5b:C6:C7 + C9(22-559)
Outputs: VTN:C5b:C6:C7:C8:C9
Takes place in: extracellular region
Complement proteins C8 and C9 can bind to VTN:C5b:C6:C7 to form soluble C5b-C9 complex in plasma. The vitronectin binding to C5b-C9 complex prevents C9 polymerization by rendering it water-soluble and lytic inactive.
Where:
  C8 = complex of C8G, C8A, C8B
  VTN:C5b:C6:C7:C8:C9 = complex of C8, VTN:C5b:C6:C7, C9(22-559)
References, PMID: 2466593, 7542572, 2465906

(32) CR2 binds C3d, C3dg, iC3b
Inputs: C3d, C3dg, iC3b + CR2
Outputs: CR2:C3d,C3dg,iC3b
Takes place in: plasma membrane
Complement receptor CR2 (CD21) is predominantly expressed on the surface of B-cells and follicular dendritic cells (FDCs). It binds the C3 fragments C3dg, C3d, and with lower affinity, inactive C3b (iC3b) on the antigen surface, where it forms the B cell co-receptor complex with CD19 and CD81 (Matsumoto et al. 1993). Co-ligation of receptors due to C3dg opsonisation lowers the threshold for B cell activation by 1000 to 10,000 times (Dempsey et al. 1996, Mongini et al. 1997); the C3d:CR2 complex induces an increase of B cell receptor (BCR) signaling in the presence of C3d-opsonized antigen on the B cell surface (Cherukuri et al. 2001). C3 is required for the induction and maintenance of B-cell lineage memory cells in germinal centers (GCs), where B cells encounter antigen-antibody-C3 fragment complexes on the surface of FDCs (Klaus & Humphrey 1986). C3d-opsonized antigen binds to CR2 on FDCs, which can present the antigen and induce effector and memory B cells (Fang et al. 1998).
Complement fragments, iC3b and C3dg, are produced in vivo due to the actions of the complement serine protease, factor I. This enzyme cleaves C3b in the presence of cofactors (factor H, MCP/CD46, complement receptor 1/CR1/CD35) to generate iC3b. CR1 acts as a cofactor for further factor I-mediated cleavage to C3dg.
Where:
  C3d, C3dg, iC3b = any of C3(955-1303), iC3b, C3(1002-1303)
  CR2:C3d,C3dg,iC3b = complex of C3d, C3dg, iC3b, CR2
References, PMID: 11418645, 8553069, 7690834, 25290199, 6230668, 9605124, 9378965

(33) CR2:C3d,C3dg,iC3b binds CD19:CD81
Inputs: CR2:C3d,C3dg,iC3b + CD19:CD81
Outputs: CR2:C3d,C3dg,iC3b:CD19:CD81
Takes place in: plasma membrane
Complement receptor CR2 (CD21), having bound to C3d, Cdg or 1C3b, forms the B cell co-receptor complex with CD19 and CD81 (Matsumoto et al. 1993).
Where:
  CD19:CD81 = complex of CD19, CD81
  CR2:C3d,C3dg,iC3b:CD19:CD81 = complex of CR2:C3d,C3dg,iC3b, CD19:CD81
References, PMID: 7690834

(34) CFHR dimers bind C3b
Inputs: CFHR dimers [extracellular region] + Cell surface:C3b [plasma membrane]
Outputs: Cell surface:C3b:CFHR dimers [plasma membrane]
CFHR dimers bind C3b, acting as competitive antagonists of Factor H (CFH) binding (de Jorge et al. 2013, Tortajada et al. 2013). CFHR1, CFHR2, and CFHR5 have a dimerization motif within their amino-terminal domains that enables formation of three homodimers (CFHR1:CFHR1, CFHR2:CFHR2, CFHR5:CFHR5) and three heterodimers (CFHR1:CFHR2, CFHR1:CFHR5, and CFHR2:CFHR5). Multiple binding interactions and avidity enable these dimers to out-compete CFH at physiologically relevant concentrations. CFHR2 homodimers bind C3b while allowing C3 convertase formation, but the CFHR2 bound convertases does not cleave C3 (Eberhardt et al. 2013).
CFHR3 and CFHR4 do not contain the dimerization motif seen in CFHR1, 2 and 5 but compete with factor H for binding to C3b (Hellwage et al. 1999, Fritsche et al. 2010). CFHR4 exists predominantly as a dimer in plasma (Hellwage et al. 1999).
As the main function of CFH is down-regulation of C3 activation through the alternative pathway amplification loop, CFHR dimers interfere with the C3b inhibitory actions of CFH, a process termed deregulation (de Jorge et al. 2013, Tortajada et al. 2013).
Where:
  CFHR dimers = any of CFHR1 dimer, CFHR2 dimer, CFHR5 dimer, CFHR4 dimer, CFHR3 dimer
  CFHR1 dimer = complex of 2 CFHR1
  CFHR2 dimer = complex of 2 CFHR2
  CFHR5 dimer = complex of 2 CFHR5
  CFHR4 dimer = complex of 2 CFHR4
  CFHR3 dimer = complex of 2 CFHR3
  Cell surface:C3b:CFHR dimers = complex of CFHR dimers, Cell surface:C3b
References, PMID: 24260121, 23728178, 23487775, 20843825, 10622723

(35) CPN, CPB2 cleave C3a, C5a
Inputs: C3a, C5a
Outputs: C3a-desArg, C5a-desArg
Takes place in: extracellular region
Catalyst: CPN, CBP2, metallocarboxypeptidase activity (EC 3.4.17.-)
Carboxypeptidase N (CPN) is able to inactivate the complement anaphylatoxins C3a, C4a, and C5a (Bokisch & Müller-Eberhard 1970), 74-77 amino acid peptides that are released during complement activation. They mediate smooth muscle contraction, vasodilation, release of histamine from mast cells, and chemotaxis of selective bone marrow derived myeloid cells. C3a and C5a mediate their activities by binding the C3a receptor (C3AR1) and C5a receptor (C5AR1), respectively. CPN regulates these anaphylatoxins by removing their carboxy-terminal arginines, which reduces their biological activities 10-100-fold (Ember et al. 1998).
Carboxypeptidase B2 (Plasma carboxypeptidase B, Thrombin-activable fibrinolysis inhibitor, TAF1, CPB2) also can convert C3a and C5a to C3a-desArg and C5a-desArg (Campbell et al. 2002). C3a-desArg cannot bind C3AR1, and C5a-desArg has a 90% decrease in pro-inflammatory activity compared to C5a (Sayah et al. 2003).
CPN is a tetramer comprised of two heterodimers each consisting of a CPN1 and CPN2 subunit (Levin et al. 1982, Keil et al. 2007). The catalytic CPN1 subunit ranges in size from 48 kDa to 55 kDa. This reflects processing by trypsin or plasmin, which can remove a C-terminal segment to produce the 48 kDa form, and cleave at Arg218-Arg219 to produce two peptide chains held together in an active conformation by non-covalent bonds (Levin et al. 1982, Quagraine et al. 2005). This step increases the catalytic activity of CPN towards chromogenic substrates.
Where:
  C3a, C5a = any of C3(672-748), C5(678-751)
  C3a-desArg, C5a-desArg = any of ASP (C3), C5(678-750)
  CPN, CBP2 = any of CPB2, CPN
  CPN = complex of 2 CPN2, 2 CPN1
References, PMID: 17157876, 6750606, 12670702, 15617514, 11939578, 4098172

(36) C5a receptor binds C5a anaphylatoxin
Inputs: C5(678-751) [extracellular region] + C5AR1 [plasma membrane]
Outputs: C5AR1:C5a [plasma membrane]
C5a (Fernandez HN and Hugli TE, 1978) is a protein fragment released from complement component C5. C5a is a potent anaphylatoxin, causing the release of histamine from mast cells and also being an effective leukocyte attractant. The C5a receptor (complement component 5a receptor 1, C5AR1; Cluster of Differentiation 88, CD88) (Gerard NP and Gerard C, 1991) mediates the pro-inflammatory and chemotactic actions of C5a.
Where:
  C5AR1:C5a = complex of C5(678-751), C5AR1
References, PMID: 690134, 1847994
Follows, from another pathway: Activation of C5 (in Activation of C3 and C5)
Leads on, in another pathway, to: Liganded Gi-activating GPCRs bind inactive heterotrimeric G-protein Gi (in G alpha (i) signalling events)

(37) Hydrolysis of internal thioester in C4b
Inputs: H2O + C4b
Outputs: C4b with hydrolysed thioester
Takes place in: extracellular region
Cleavage of C4 exposes a highly reactive thioester bond on the C4b molecule. The thioester bond is rapidly inactivated by hydrolysis if C4b does not bind to the target cell surface [Sepp A et al 1993].
Where:
  C4b with hydrolysed thioester = any of deamidated-Q1013-C4B-derived C4b, deamidated-Q1013-C4A-derived C4b
  deamidated-Q1013-C4B-derived C4b = complex of C4B(1454-1744), dNQ-C4B(757-1446), C4B beta
  dNQ-C4B(757-1446): with deamidated L-glutamine at 1013
References, PMID: 8495193
Follows, from another pathway: Conversion of C4 into C4a and C4b (in Initial triggering of complement)

(38) C5AR1 binds C5AR1 antagonist
Inputs: C5AR1 antagonists [extracellular region] + C5AR1 [plasma membrane]
Outputs: C5AR1:C5AR1 antagonist [plasma membrane]
The complement component 5a receptor 1 (C5AR1; also known as CD88) is a G protein-coupled receptor expressed on myeloid cells such as neutrophils and monocytes, as well as on non-immune epithelial cells (van Werkhoven MB et al., 2013; Nürg B et al., 2021). C5AR1 is activated by C5a, an anaphylatoxin generated through proteolytic cleavage of complement component C5. The C5a:C5AR1 interaction triggers degranulation of mast cell, leading to histamine release, and promotes a robust chemoattractant signal for leukocytes (Gerard NP and Gerard C, 1991; Guo RF & Ward PA 2005; Feng Y et al., 2023). Overactivation of C5a:C5AR1 signaling has been implicated in pathological inflammation and tissue injury in conditions such as septic shock and viral infections, including severe COVID‑19 (Carvelli J et al., 2020; Bauer M et al., 2021; reviewed by Cedzyński M et al., 2019; Wang SSY et al., 2024). C5AR1 antagonists act by competitively blocking the receptor, thereby preventing C5a-driven pro-inflammatory responses, including chemotaxis, oxidative burst, and integrin upregulation (Bekker P et al., 2016; Li XX et al., 2020; Cyranka L et al., 2023; Schartz ND et al., 2024). Among these, avacopan is an orally active small-molecule C5AR1 inhibitor (also known as CCX168) approved as a glucocorticoid-sparing therapy in anti-neutrophil cytoplasmic autoantibody (ANCA)-associated vasculitis, specifically severe active granulomatosis with polyangiitis (GPA) or microscopic polyangiitis (MPA) (Jayne DRW et al., 2021, Harigai M & Takada H, 2022; Li A, 2022; Gabilan C et al., 2022; Cortazar FB et al., 2023; Nguyen ID et al., 2023). Similarly, avdoralimab (IPH5401), a fully human IgG kappa monoclonal antibody targeting C5AR1, has shown promising immunomodulatory effects in clinical trials by inhibiting C5a-induced activation of neutrophils and subsets of myeloid-derived suppressor cells (MDSCs). Avdoralimab continues to be evaluated in complement-associated inflammation and oncology settings (Carvelli J et al., 2020, 2022; Passeron T et al., 2024).
Where:
  C5AR1 antagonists = any of CCX168, avdoralimab (11345)
  CCX168 = avacopan [Guide to Pharmacology:9450]
  C5AR1:C5AR1 antagonist = complex of C5AR1 antagonists, C5AR1
References, PMID: 33606748, 39147742, 34984461, 37952515, 36806352, 31440250, 35570990, 33596356, 37596445, 27768695, 34826105, 37069984, 39310808, 22960554, 38406130, 1847994, 15771587, 32682759, 32726800

(39) Thrombin, ELANE cleave C5
Inputs: C5
Outputs: C5bT + C5(678-964)
Takes place in: extracellular region
Catalyst: Activated thrombin, (ELANE), serine-type endopeptidase activity (EC 3.4.21.-)
Thrombin, coagulation factors XIa, Xa, IXa and plasmin (Amara et al. 2010) can cleave C3 and C5 to generate C3a and C5a. Neutrophil elastase (ELANE) can cleave C5 generating an active C5a-like fragment (Vogt 2000).
Under normal conditions, thrombin cleavage of C5 may not be a physiologically significant reaction (Bagic et al. 2015) but the combined action of thrombin and convertases appears to enhance the efficiency of the lytic pathway (Krisinger et al. 2012). Clotting-induced production of thrombin leads to cleavage of C5 at the atypical site R947 in the CUB domain. C5a can be released from the atypical C5a fragment (termed C5aT) by conventional C5 convertases; the truncated C5b fragment, termed C5bT, can form a C5bT-9 membrane attack complex that has significantly increased lytic activity (Krisinger et al. 2012).
Where:
  C5 = complex of C5(678-1676), C5(19-673)
  C5bT = complex of C5(965-1676), C5(19-673)
  Activated thrombin, (ELANE) = any of FIIa, ELANE
  FIIa = complex of 6 Ca2+, F2(364-622), F2(315-363)
References, PMID: 22802338, 10776801, 26489954, 20870944

(40) CD59 inhibits MAC formation
Inputs: C5b:C6:C7:C8 [plasma membrane] + CD59 [plasma membrane] + C9(22-559) [extracellular region]
Outputs: CD59:C5b-C9 [plasma membrane]
CD59, the major inhibitor of the complement membrane attack complex, is an 18–20 kDa glycoprotein, linked to the membrane via a glycosylphosphatidylinositol (GPI)-anchor. It interacts with complement components C8 and C9 during assembly of the membrane attack complex (MAC) and inhibits C9 polymerization, thus preventing the formation of MAC [Lehto T and Meri S. 1993;Rollins SA et al 1991]
Where:
  C5b:C6:C7:C8 = complex of C5b, C8, C6, C7
  CD59:C5b-C9 = complex of C5b:C6:C7:C8, CD59, C9(22-559)
References, PMID: 7691959, 17505110, 16079145, 16999828, 9038722
Follows, from another pathway: C8 binds C5b:C6:C7 (in Terminal pathway of complement)

(41) C3a receptor binds anaphylatoxin C3a
Inputs: C3AR1 [plasma membrane] + C3(672-748) [extracellular region]
Outputs: C3AR1:C3a [plasma membrane]
The complement component 3a receptor (C3AR) binds C3a, a 77-amino acid anaphylatoxin generated after proteolytic cleavage of C3 and C5 in response to complement activation. C3a is involved in a variety of inflammatory responses including chemotaxis and activation of granulocytes, mast cells and macrophages (Peng et al. 200, Klos et al. 2009).
Where:
  C3AR1:C3a = complex of C3AR1, C3(672-748)
References, PMID: 19477527, 8702752, 19601884
Follows, from another pathway: Cleavage of C3 by C3 convertases (in Activation of C3 and C5)
Leads on, in another pathway, to: ATP translocates from cytosol to extracellular space (stimuated by C3AR1:C3a) (in Purinergic signaling in leishmaniasis infection); Liganded Gi-activating GPCRs bind inactive heterotrimeric G-protein Gi (in G alpha (i) signalling events)

(42) C5AR2 binds anaphylatoxins and thier desArginated derivatives
Inputs: C5AR2 [plasma membrane] + C5AR2 ligands [extracellular region]
Outputs: C5AR2:C5AR2 ligands [plasma membrane]
C5AR2 (GPR77, C5L2) has been described as a receptor for the chemotactic and inflammatory peptides anaphylatoxin C5a, C4a and C3a and even their des-arginated derivatives. Highest binding affinity was for C3a-desArg, also called Acylation Stimulating Protein (ASP), produced from C3a following arginine removal by carboxypeptidases. Binding of C3a and its derivatives has been disputed (Johswich et al. 2006) leading to suggestions that this receptor may be a C5a scavenger. It is weakly coupled to G(i)-mediated signaling pathways and believed to function primarily as a decoy receptor though it can interact with beta arrestin (Van Lith et al. 2009).
Where:
  C5AR2 ligands = any of C5(678-751), C5(678-750), C3(672-748), ASP (C3)
  C5AR2:C5AR2 ligands = complex of C5AR2, C5AR2 ligands
References, PMID: 11773063, 19641221, 12540846, 17068344

(43) C5a binds C5a inhibitor
Inputs: C5(678-751) + IFX-1 (11346)
Outputs: C5a:vilobelimab
Takes place in: extracellular region
Vilobelimab is a chimeric human/mouse IgG4‑kappa monoclonal antibody that binds with high affinity to complement component C5a, a protein fragment generated by cleavage of C5 (Vlaar APJ, Witzenrath M et al., 2022; Vlaar APJ, Lim EHT et al., 2022; Lim EHT et al., 2023, 2025). C5a is a potent anaphylatoxin that induces histamine release from mast cells and acts as a strong chemoattractant for leukocytes (reviewed by Guo RF & Ward PA 2005). These pro-inflammatory and chemotactic effects are mediated by the C5a receptor 1 (C5AR1, also known as CD88), a G protein-coupled receptor (Gerard NP and Gerard C, 1991) expressed on neutrophils, monocytes, and other myeloid cells, as well as on non-immune epithelial cells (van Werkhoven MB et al., 2013; Nürg B et al., 2021). Dysregulated signaling through the C5a:C5AR1 axis contributes to excessive inflammation and tissue injury in diverse conditions, including septic shock and viral infections such as severe COVID‑19 (Carvelli J et al., 2020; Bauer M et al., 2021; reviewed by Cedzyński M et al., 2019; Wang SSY et al., 2024). By neutralizing soluble C5a, vilobelimab effectively blocks C5a:C5AR1 signaling, thereby attenuating systemic inflammatory responses in complement-mediated inflammatory conditions (Vlaar APJ, Witzenrath M et al., 2022; Vlaar APJ, Lim EHT et al., 2022; Lim EHT et al., 2023, 2025) without blocking the C5b-mediated formation of membrane attack complex (MAC) (Bauer M et al., 2021; Sun S et al., 2015 (as shown in the African green monkey model of H7N9 virus infection)). In the phase 3 PANAMO trial involving mechanically ventilated COVID‑19 patients, vilobelimab significantly reduced 28‑day and 60‑day mortality and improved survival without increasing infection rates (Vlaar APJ, Witzenrath M et al., 2022; van Amstel RBE et al., 2024; Lim EHT et al., 2025), likely because it preserves MAC formation (Vlaar APJ, Witzenrath M et al., 2022). Pharmacokinetic and pharmacodynamic analyses confirmed effective and sustained C5a suppression, high trough antibody concentrations, and minimal anti‑drug antibody development following administration (Lim et al., 2023). This selected blockade of C5a suggests vilobelimab as a promising therapeutic approach for complement‑mediated inflammatory diseases.
Where:
  C5a:vilobelimab = complex of C5(678-751), IFX-1 (11346)
References, PMID: 33606748, 25433014, 31440250, 34806021, 37332066, 38943192, 36087611, 22960554, 38406130, 1847994, 35029045, 15771587, 32726800, 40250846
Follows, from another pathway: Activation of C5 (in Activation of C3 and C5)